MNXR167578: reaction in the MetaNetX namespace

Reaction: acetyl-CoA + decanedioyl-CoA = 3-oxododecanedioyl-CoA + CoA
Mass and charge balanced.

The same reaction in each source database:
- Rhea 39083: 3-oxododecanedioyl-CoA + CoA = decanedioyl-CoA + acetyl-CoA
